EIF3H (eukaryotic translation initiation factor 3, subunit H)
Signalling relations curated in SPIKE. Organism: Homo sapiens.

- Member of: eIF3 subunits complex (complex)
- Interacts with: EIF3A (Y2H) [PMID 17145710, 17353931]; TNIK (Y2H) [PMID 17145710]; EIF4A2 (IP) [PMID 17353931]; MCC (Y2H) [PMID 17145710]; HSP90AB1 (Y2H) [PMID 16263121, 17145710]; CCDC85B (Y2H) [PMID 16189514]; POLR1E (Y2H) [PMID 17145710, 17353931]; EIF3G (IP) [PMID 16189514]; EIF1B (Y2H) [PMID 17145710, 17353931]; HLA-B (Y2H) [PMID 17145710, 17353931]; DISC1 (Y2H) [PMID 12812986, 17145710]; PRKAB1 (Y2H) [PMID 17145710, 17353931]; ABI3 (IP) [PMID 16189514]